Pectin degradation in Halalkalibacterium halodurans (strain ATCC BAA-125 / DSM 18197 / FERM 7344 / JCM 9153 / C-125) (Bacillus halodurans)

Class: Glycan metabolism

Sub-pathway: 2-dehydro-3-deoxy-D-gluconate from pectin
Step 4 of 5: 4-deoxy-L-threo-5-hexosulose-uronate ketol-isomerase, gene kduI (BH2166), UniProt Q9KAX0, EC 5.3.1.17
  5-dehydro-4-deoxy-D-glucuronate = 3-deoxy-D-glycero-2,5-hexodiulosonate [RHEA:23896]
  Cofactors: Zn(2+)
  Evidence for the pathway: by sequence model
